Caption: Quantitative metabolic flux analysis of P. protegens Pf-5 using metabolite labeling data following growth on [U-13C6]glucose and unlabeled glucose (white) or [U-13C6]glucose and unlabeled fructose (green). All fluxes were normalized to 100% glucose uptake, and the thickness of each arrow was scaled to the relative flux percentage for the glucose-only growth condition. Red arrows indicate contribution to biomass and blue arrows indicate excretion fluxes. The metabolite abbreviations are as listed in the legends for and . The absolute fluxes (mean ± standard deviation), which were obtained by modeling experimental labeling data from three biological replicates, are listed in Tables S5 and S7.
Paper: A Cyclic Metabolic Network in Pseudomonas protegens Pf-5 Prioritizes the Entner-Doudoroff Pathway and Exhibits Substrate Hierarchy during Carbohydrate Co-Utilization. Rebecca A. Wilkes, et al. Appl Environ Microbiol. 2019 Jan 1;85(1):e02084-18. PMC6293094, F7
Pathway figure: Quantitative metabolic flux analysis of P
